SynGO synapse annotation of Lingo2
Organism: Rattus norvegicus
Type: Gene Ontology causal activity model
Rationale: Figure 4: proximity labeling of synaptic cleft proteins identified LINGO2. Figure 5: immunofluorescence labeling of overexpressed LINGO2 showed partial co-localization with VGLUT1 and Bassoon in cortical neuron cultures from rat brain.. Experimental description: species of the overexpressed protein is not listed, annotating against the identified protein in the proximity labeling assay. "We therefore opted to use dissociated neuron culture, rather than intact brain tissue, to allow for rapid delivery and washout of biotin-phenol, H2O2, and subsequent peroxidase quenchers. At DIV19 (19 days in vitro), our embryonic rat cortical neuron cultures displayed abundant staining of synapse markers ..."

Annotated activities:
1. activity of Lingo2 [PMID 27565350]
   occurs in: synaptic membrane (part of glutamatergic synapse (part of cerebral cortex)) [PMID 27565350]

Gene products: Lingo2